Tlr4 (MGI:MGI:96824)
Organism: Mus musculus
Type: Gene Ontology causal activity model

Annotated activities:
- Tlr4 has lipopolysaccharide immune receptor activity; part of positive regulation of canonical NF-kappaB signal transduction [direct assay: PMID 16260493, PMID 18261938]
- Tlr4 acts causally upstream of or within positive regulation of ERK1 and ERK2 cascade [direct assay: PMID 18261938]
- Tlr4 acts causally upstream of or within positive regulation of canonical NF-kappaB signal transduction [direct assay: PMID 19734906]
- Tlr4 acts causally upstream of or within I-kappaB phosphorylation (occurs in macrophage) [mutant phenotype: PMID 18820689]
- Tlr4 acts causally upstream of or within positive regulation of interleukin-10 production [direct assay: PMID 21609717]
- Tlr4 acts causally upstream of or within type II interferon production [genetic interaction: PMID 11489994]
- Tlr4 acts causally upstream of or within positive regulation of JNK cascade [direct assay: PMID 16260493, PMID 18261938]
- Tlr4 acts causally upstream of or within nitric oxide production involved in inflammatory response [mutant phenotype: PMID 10623794]
- Tlr4 acts causally upstream of or within cellular response to lipopolysaccharide (occurs in B cell) [direct assay: PMID 10880523]
- Tlr4 acts causally upstream of or within lipopolysaccharide-mediated signaling pathway (occurs in B cell) [genetic interaction: PMID 10880523]
- Tlr4 acts causally upstream of or within positive regulation of transcription by RNA polymerase II (part of positive regulation of canonical NF-kappaB signal transduction) [sequence orthology: GO_REF:0000008]
- Tlr4 acts causally upstream of or within B cell proliferation involved in immune response (acts on population of B cell) [mutant phenotype: PMID 10880523]
- Tlr4 acts causally upstream of or within regulation of dendritic cell cytokine production [direct assay: PMID 19047410]
- Tlr4 acts causally upstream of or within positive regulation of interleukin-6 production [direct assay, mutant phenotype: PMID 10549626, PMID 18261938]
- Tlr4 acts causally upstream of or within activation of innate immune response [mutant phenotype: PMID 15661922]
- Tlr4 acts causally upstream of or within response to lipopolysaccharide (occurs in peritoneal cavity) [mutant phenotype: PMID 12055258]
- Tlr4 acts causally upstream of or within positive regulation of B cell proliferation [mutant phenotype: PMID 10549626]
- Tlr4 acts causally upstream of or within positive regulation of interleukin-6 production (occurs in macrophage) [mutant phenotype: PMID 14691481]
- Tlr4 acts causally upstream of or within cellular response to lipoteichoic acid (occurs in peritoneal macrophage) [mutant phenotype: PMID 10549626]
- Tlr4 acts causally upstream of or within response to lipopolysaccharide (occurs in peritoneal macrophage) [mutant phenotype: PMID 10549626]
- Tlr4 acts causally upstream of or within toll-like receptor 4 signaling pathway [direct assay: PMID 25549946]
- Tlr4 acts causally upstream of or within positive regulation of tumor necrosis factor production [mutant phenotype: PMID 10549626, PMID 10607756, PMID 10623794]
- Tlr4 acts causally upstream of or within positive regulation of macrophage cytokine production [mutant phenotype: PMID 10549626]
- Tlr4 acts causally upstream of or within response to bacterium [mutant phenotype: PMID 11294571]
- Tlr4 acts causally upstream of or within response to lipopolysaccharide [mutant phenotype: PMID 10229796]
- Tlr4 acts causally upstream of or within positive regulation of stress-activated MAPK cascade [direct assay: PMID 18261938]
- Tlr4 acts causally upstream of or within cellular response to lipopolysaccharide [mutant phenotype: PMID 14691481]
- Tlr4 acts causally upstream of or within positive regulation of nucleotide-binding oligomerization domain containing 2 signaling pathway [direct assay: PMID 18261938]
- Tlr4 acts causally upstream of or within positive regulation of MHC class II biosynthetic process [mutant phenotype: PMID 10549626]
- Tlr4 acts causally upstream of or within response to lipopolysaccharide (occurs in macrophage) [mutant phenotype: PMID 10607756]
- Tlr4 acts causally upstream of or within positive regulation of lymphocyte proliferation [mutant phenotype: PMID 10607756]
- Tlr4 acts causally upstream of or within not lipopolysaccharide-mediated signaling pathway [sequence orthology: PMID 10880523]
- Tlr4 acts causally upstream of or within positive regulation of nucleotide-binding oligomerization domain containing 1 signaling pathway [direct assay: PMID 18261938]
- Tlr4 acts causally upstream of or within astrocyte development [mutant phenotype: PMID 22577135]
- Tlr4 acts causally upstream of or within positive regulation of nitric oxide biosynthetic process [mutant phenotype: PMID 10549626]
- Tlr4 acts causally upstream of or within defense response to Gram-negative bacterium [mutant phenotype: PMID 15661922]
- Tlr4 acts causally upstream of or within lipopolysaccharide-mediated signaling pathway [sequence orthology: PMID 10880523]
- Tlr4 acts causally upstream of or within positive regulation of interferon-beta production [mutant phenotype: PMID 15661922]
- Tlr4 has protein binding; input Saa3 [physical interaction: PMID 18820689]
Other statements:
- Tlr4 (located in plasma membrane) [direct assay: PMID 25549946]